AT5G49760
Organism: Arabidopsis thaliana

Ligands in cell-cell communication lists:
1. PAP3 (Purple acid phosphatase 3): listed by PlantPhoneDB; from IntAct